sodium arsenite (part 14 of 17)
Rattus norvegicus, Comparative Toxicogenomics Database, MeSH C017947

- coenzyme Q10 inhibits the reaction [sodium arsenite results in increased nitric oxide biosynthetic process], in Heart (PMID 27174133)
- ebselen inhibits the reaction [sodium arsenite results in increased nitric oxide biosynthetic process], in Kidney (PMID 30558456)
- Ellagic Acid inhibits the reaction [sodium arsenite results in increased nitric oxide biosynthetic process], in Liver (PMID 29935397)
- Ellagic Acid inhibits the reaction [sodium arsenite results in increased nitric oxide biosynthetic process], in Kidney (PMID 29935397)
- Ellagic Acid inhibits the reaction [sodium arsenite results in increased nitric oxide biosynthetic process], in Brain (PMID 29455002)
- Ellagic Acid inhibits the reaction [sodium arsenite results in increased nitric oxide biosynthetic process], in Testis (PMID 29864931)
- Gallic Acid inhibits the reaction [sodium arsenite results in increased nitric oxide biosynthetic process], in Heart (PMID 30472295)
- Gallic Acid inhibits the reaction [sodium arsenite results in increased nitric oxide biosynthetic process], in Spleen (PMID 30472295)
- naringin inhibits the reaction [sodium arsenite results in increased nitric oxide biosynthetic process], in Heart (PMID 27174133)
- sodium arsenite results in increased nitric oxide biosynthetic process, in Brain (PMID 29455002)
- sodium arsenite results in increased nitric oxide biosynthetic process, in Blood (PMID 25218292)
- sodium arsenite results in increased nitric oxide biosynthetic process, in Testis (PMID 26439596, 29864931)
- sodium arsenite results in increased nitric oxide biosynthetic process, in Heart (PMID 27174133, 30472295)
- sodium arsenite results in increased nitric oxide biosynthetic process, in Spleen (PMID 30472295)
- sodium arsenite results in increased nitric oxide biosynthetic process, in Liver (PMID 29657918, 29935397)
- sodium arsenite results in increased nitric oxide biosynthetic process, in Kidney (PMID 29935397, 30558456)
- sodium arsenite results in increased nitric oxide biosynthetic process, in Erythrocytes (PMID 29657918)
- Telmisartan inhibits the reaction [sodium arsenite results in increased nitric oxide biosynthetic process], in Testis (PMID 26439596)
- thymoquinone inhibits the reaction [sodium arsenite results in increased nitric oxide biosynthetic process], in Kidney (PMID 30558456)
- sodium arsenite affects nitric oxide metabolic process, in Testis (PMID 35259467)
- [sodium arsenite affects nitric oxide metabolic process] which results in increased abundance of Nitric Oxide, in Testis (PMID 35259467)
- sodium arsenite promotes the reaction [[Galactose affects nitric oxide metabolic process] which results in increased abundance of Nitric Oxide], in Testis (PMID 35259467)
- [sodium arsenite results in increased abundance of Arsenic] which affects nitric oxide metabolic process, in Heart (PMID 31584213)
- [[sodium arsenite results in increased abundance of Arsenic] which affects nitric oxide metabolic process] which results in increased abundance of Nitric Oxide, in Heart (PMID 31584213)
- N-(1,2,3,5,6,7-hexahydro-S-indacen-4-ylcarbamoyl)-4-(2-hydroxy-2-propanyl)-2-furansulfonamide inhibits the reaction [[[sodium arsenite results in increased abundance of Arsenic] which results in increased NLRP3 inflammasome complex assembly] which results in increased cleavage of CASP1 protein], in Insulin-Secreting Cells, Cell Line, Tumor (PMID 39657381)
- N-(1,2,3,5,6,7-hexahydro-S-indacen-4-ylcarbamoyl)-4-(2-hydroxy-2-propanyl)-2-furansulfonamide inhibits the reaction [[[sodium arsenite results in increased abundance of Arsenic] which results in increased NLRP3 inflammasome complex assembly] which results in increased expression of IL18 protein], in Insulin-Secreting Cells, Cell Line, Tumor (PMID 39657381)
- N-(1,2,3,5,6,7-hexahydro-S-indacen-4-ylcarbamoyl)-4-(2-hydroxy-2-propanyl)-2-furansulfonamide inhibits the reaction [[[sodium arsenite results in increased abundance of Arsenic] which results in increased NLRP3 inflammasome complex assembly] which results in increased expression of IL1B protein], in Insulin-Secreting Cells, Cell Line, Tumor (PMID 39657381)
- N-(1,2,3,5,6,7-hexahydro-S-indacen-4-ylcarbamoyl)-4-(2-hydroxy-2-propanyl)-2-furansulfonamide inhibits the reaction [[[sodium arsenite results in increased abundance of Arsenic] which results in increased NLRP3 inflammasome complex assembly] which results in increased expression of NLRP3 protein], in Insulin-Secreting Cells, Cell Line, Tumor (PMID 39657381)
- N-(1,2,3,5,6,7-hexahydro-S-indacen-4-ylcarbamoyl)-4-(2-hydroxy-2-propanyl)-2-furansulfonamide inhibits the reaction [[[sodium arsenite results in increased abundance of Arsenic] which results in increased NLRP3 inflammasome complex assembly] which results in increased expression of PYCARD protein], in Insulin-Secreting Cells, Cell Line, Tumor (PMID 39657381)
- [sodium arsenite results in increased abundance of Arsenic] which results in increased NLRP3 inflammasome complex assembly, in Pancreas (PMID 39657381)
- [sodium arsenite results in increased abundance of Arsenic] which results in increased NLRP3 inflammasome complex assembly, in Insulin-Secreting Cells, Cell Line, Tumor (PMID 39657381)
- [[sodium arsenite results in increased abundance of Arsenic] which results in increased NLRP3 inflammasome complex assembly] which results in increased cleavage of CASP1 protein, in Insulin-Secreting Cells, Cell Line, Tumor (PMID 39657381)
- [[sodium arsenite results in increased abundance of Arsenic] which results in increased NLRP3 inflammasome complex assembly] which results in increased expression of and results in increased cleavage of CASP1 protein, in Pancreas (PMID 39657381)
- [[sodium arsenite results in increased abundance of Arsenic] which results in increased NLRP3 inflammasome complex assembly] which results in increased expression of IL18 protein, in Pancreas (PMID 39657381)
- [[sodium arsenite results in increased abundance of Arsenic] which results in increased NLRP3 inflammasome complex assembly] which results in increased expression of IL1B protein, in Pancreas (PMID 39657381)
- [[sodium arsenite results in increased abundance of Arsenic] which results in increased NLRP3 inflammasome complex assembly] which results in increased expression of NLRP3 protein, in Pancreas (PMID 39657381)
- [[sodium arsenite results in increased abundance of Arsenic] which results in increased NLRP3 inflammasome complex assembly] which results in increased expression of NLRP3 protein, in Insulin-Secreting Cells, Cell Line, Tumor (PMID 39657381)
- [[sodium arsenite results in increased abundance of Arsenic] which results in increased NLRP3 inflammasome complex assembly] which results in increased expression of PYCARD protein, in Pancreas (PMID 39657381)
- [[sodium arsenite results in increased abundance of Arsenic] which results in increased NLRP3 inflammasome complex assembly] which results in increased expression of PYCARD protein, in Insulin-Secreting Cells, Cell Line, Tumor (PMID 39657381)
- Buthionine Sulfoximine promotes the reaction [[sodium arsenite results in increased abundance of arsenite] which results in decreased oligodendrocyte differentiation], in Neural Stem Cells (PMID 31272005)
- [sodium arsenite results in increased abundance of arsenite] which results in decreased oligodendrocyte differentiation, in Neural Stem Cells (PMID 31272005)
- Curcumin inhibits the reaction [sodium arsenite results in increased ovarian follicle atresia], in Ovary (PMID 31199764)
- Polysaccharides inhibits the reaction [sodium arsenite results in increased ovarian follicle atresia], in Ovary (PMID 31163222)
- sodium arsenite results in increased ovarian follicle atresia, in Ovary (PMID 31163222, 31199764)
- sodium arsenite affects ovulation cycle process, in Ovary (PMID 12883085)
- sodium arsenite affects ovulation cycle process, in Uterus (PMID 12883085)
- Sodium Selenite inhibits the reaction [sodium arsenite affects ovulation cycle process], in Uterus (PMID 12883085)
- Sodium Selenite inhibits the reaction [sodium arsenite affects ovulation cycle process], in Ovary (PMID 12883085)
- Curcumin inhibits the reaction [sodium arsenite results in decreased peroxidase activity], in Uterus (PMID 31199764)
- sodium arsenite results in decreased peroxidase activity, in Uterus (PMID 31199764)
- eleostearic acid inhibits the reaction [sodium arsenite affects phospholipid homeostasis], in Kidney (PMID 23422533)
- eleostearic acid inhibits the reaction [[sodium arsenite affects phospholipid homeostasis] which results in decreased abundance of Phospholipids], in Kidney (PMID 23422533)
- punicic acid inhibits the reaction [sodium arsenite affects phospholipid homeostasis], in Kidney (PMID 23422533)
- punicic acid inhibits the reaction [[sodium arsenite affects phospholipid homeostasis] which results in decreased abundance of Phospholipids], in Kidney (PMID 23422533)
- Silybin inhibits the reaction [sodium arsenite affects phospholipid homeostasis], in Plasma (PMID 24062023)
- Silybin inhibits the reaction [sodium arsenite affects phospholipid homeostasis], in Heart (PMID 24062023)
- sodium arsenite affects phospholipid homeostasis, in Plasma (PMID 24062023)
- sodium arsenite affects phospholipid homeostasis, in Heart (PMID 24062023)
- sodium arsenite affects phospholipid homeostasis, in Kidney (PMID 23422533)
- [sodium arsenite affects phospholipid homeostasis] which results in decreased abundance of Phospholipids, in Kidney (PMID 23422533)
- [sodium arsenite results in increased abundance of Arsenic] which results in increased phospholipid metabolic process, in Heart (PMID 37906532)
- [[sodium arsenite results in increased abundance of Arsenic] which results in increased phospholipid metabolic process] which results in increased abundance of Phospholipids, in Heart (PMID 37906532)
- sulforaphane inhibits the reaction [[[sodium arsenite results in increased abundance of Arsenic] which results in increased phospholipid metabolic process] which results in increased abundance of Phospholipids], in Heart (PMID 37906532)
- sodium arsenite affects positive regulation of anoikis, in Liver, Cell Line, Tumor (PMID 22827573)
- sodium arsenite affects positive regulation of apoptotic DNA fragmentation, in Liver, Hepatocytes (PMID 16797887)
- [sodium arsenite co-treated with Cadmium Chloride co-treated with lead acetate] results in increased positive regulation of apoptotic DNA fragmentation, in Astrocytes, Cell Line, Tumor (PMID 26396915)
- Acetylcysteine inhibits the reaction [sodium arsenite results in increased positive regulation of apoptotic process], in Pituitary Gland, Anterior, Cells, Cultured (PMID 27151894)
- Ascorbic Acid inhibits the reaction [sodium arsenite affects positive regulation of apoptotic process], in Heart (PMID 23194016)
- Calcitriol inhibits the reaction [sodium arsenite results in increased positive regulation of apoptotic process], in Thyroid Gland (PMID 39771102)
- ethyl 6-(N-(2-chloro-4-fluorophenyl)sulfamoyl)cyclohex-1-ene-1-carboxylate inhibits the reaction [sodium arsenite results in increased positive regulation of apoptotic process], in Thyroid Gland (PMID 39771102)
- Gefitinib inhibits the reaction [HBEGF protein inhibits the reaction [sodium arsenite results in increased positive regulation of apoptotic process]], in Brain, Astrocytes (PMID 29228391)
- HBEGF protein inhibits the reaction [sodium arsenite results in increased positive regulation of apoptotic process], in Brain, Astrocytes (PMID 29228391)
- Melatonin inhibits the reaction [sodium arsenite results in increased positive regulation of apoptotic process], in Testis, Germ Cells (PMID 24318767)
- Nitroprusside inhibits the reaction [sodium arsenite results in increased positive regulation of apoptotic process], in Heart, Myocytes, Cardiac, Cell Line (PMID 37120063)
- p-coumaric acid inhibits the reaction [sodium arsenite affects positive regulation of apoptotic process], in Heart (PMID 23194016)
- SB 203580 inhibits the reaction [sodium arsenite results in increased positive regulation of apoptotic process], in Cerebellar Cortex, Neurons, Cells, Cultured (PMID 24357338)
- SB 3CT compound inhibits the reaction [sodium arsenite results in increased positive regulation of apoptotic process], in Brain, Astrocytes (PMID 29228391)
- sodium arsenite affects positive regulation of apoptotic process, in Heart (PMID 23194016)
- sodium arsenite affects positive regulation of apoptotic process, in Brain (PMID 23229538)
- sodium arsenite affects positive regulation of apoptotic process, in Liver (PMID 23229538)
- sodium arsenite affects positive regulation of apoptotic process, in Kidney (PMID 19672740)
- [sodium arsenite co-treated with lead acetate co-treated with Cadmium Chloride] results in increased positive regulation of apoptotic process, in Cerebral Cortex (PMID 23680456)
- [sodium arsenite co-treated with lead acetate co-treated with Cadmium Chloride] results in increased positive regulation of apoptotic process, in Optic Nerve (PMID 23680456)
- [sodium arsenite co-treated with lead acetate co-treated with Cadmium Chloride] results in increased positive regulation of apoptotic process, in Retina (PMID 23680456)
- sodium arsenite results in increased positive regulation of apoptotic process, in Cerebellar Cortex, Neurons, Cells, Cultured (PMID 24357338)
- sodium arsenite results in increased positive regulation of apoptotic process, in Testis, Germ Cells (PMID 24318767)
- sodium arsenite results in increased positive regulation of apoptotic process, in Pituitary Gland, Anterior, Cells, Cultured (PMID 27151894)
- sodium arsenite results in increased positive regulation of apoptotic process, in Brain, Astrocytes (PMID 29228391)
- sodium arsenite results in increased positive regulation of apoptotic process, in Heart, Myocytes, Cardiac, Cell Line (PMID 37120063)
- sodium arsenite results in increased positive regulation of apoptotic process, in Liver (PMID 39083929)
- sodium arsenite results in increased positive regulation of apoptotic process, in Thyroid Gland (PMID 39771102)
- Taurine inhibits the reaction [sodium arsenite affects positive regulation of apoptotic process], in Kidney (PMID 19672740)
- U 0126 promotes the reaction [sodium arsenite results in increased positive regulation of apoptotic process], in Cerebellar Cortex, Neurons, Cells, Cultured (PMID 24357338)
- sodium arsenite results in increased positive regulation of autophagosome assembly, in Lung, Epithelium (PMID 34673086)
- HBEGF protein inhibits the reaction [sodium arsenite results in increased positive regulation of blood-brain barrier permeability], in Blood-Brain Barrier (PMID 29228391)
- SB 3CT compound inhibits the reaction [sodium arsenite results in increased positive regulation of blood-brain barrier permeability], in Blood-Brain Barrier (PMID 29228391)
- sodium arsenite results in increased positive regulation of blood-brain barrier permeability, in Blood-Brain Barrier (PMID 29228391)
- sodium arsenite affects positive regulation of catalase activity, in Pancreas (PMID 24620584)
- sodium arsenite affects positive regulation of catalase activity, in Liver (PMID 24620584)
- sodium arsenite results in increased positive regulation of catalase activity, in Uterus (PMID 31429093)
- sodium arsenite results in increased positive regulation of cell cycle G2/M phase transition, in Skin, Epidermis, Keratinocytes (PMID 37449383)
- Ascorbic Acid inhibits the reaction [sodium arsenite affects positive regulation of cell death], in Hepatocytes, Cell Line (PMID 20028703)
- sodium arsenite affects positive regulation of cell death, in Mesencephalon, Cell Line (PMID 15849723)
- sodium arsenite affects positive regulation of cell death, in Hepatocytes, Cell Line (PMID 20028703)
- CAT inhibits the reaction [[sodium arsenite co-treated with Cadmium Chloride co-treated with lead acetate] results in increased positive regulation of cell migration], in Liver, Epithelial Cells, Cell Line (PMID 39722890)
- GCLC inhibits the reaction [[sodium arsenite co-treated with Cadmium Chloride co-treated with lead acetate] results in increased positive regulation of cell migration], in Liver, Epithelial Cells, Cell Line (PMID 39722890)
- sodium arsenite results in decreased positive regulation of cell population proliferation, in Pituitary Gland, Anterior, Cells, Cultured (PMID 27151894)
- [alpha-Tocopherol co-treated with Ascorbic Acid] inhibits the reaction [sodium arsenite results in increased positive regulation of cellular extravasation], in Spleen, Thymus Gland (PMID 39325335)
- sodium arsenite results in increased positive regulation of cellular extravasation, in Spleen, Thymus Gland (PMID 39325335)
- sodium arsenite affects positive regulation of cellular response to oxidative stress, in Liver (PMID 23603382)
- Sodium Selenite inhibits the reaction [sodium arsenite affects positive regulation of cellular response to oxidative stress], in Liver (PMID 23603382)
- candesartan cilexetil inhibits the reaction [sodium arsenite results in increased positive regulation of collagen biosynthetic process], in Aorta, Thoracic (PMID 27889505)
- sodium arsenite results in increased positive regulation of collagen biosynthetic process, in Aorta, Thoracic (PMID 27889505)
- sodium arsenite results in increased positive regulation of collagen biosynthetic process, in Lung, Epithelium (PMID 34673086)
- [alpha-Tocopherol co-treated with Ascorbic Acid] inhibits the reaction [sodium arsenite results in increased positive regulation of collagen fibril organization], in Spleen, Thymus Gland (PMID 39325335)
- sodium arsenite results in increased positive regulation of collagen fibril organization, in Spleen, Thymus Gland (PMID 39325335)
- [SERPINF1 protein co-treated with sodium arsenite] results in increased positive regulation of cysteine-type endopeptidase activity involved in apoptotic process, in PC12 Cells, Mitochondria (PMID 30408888)
- sodium arsenite results in increased positive regulation of cysteine-type endopeptidase activity involved in apoptotic process, in PC12 Cells, Mitochondria (PMID 30408888)
- 4,4',4''-(4-propyl-((1)H)-pyrazole-1,3,5-triyl) tris-phenol inhibits the reaction [[sodium arsenite results in increased abundance of Arsenic] which results in increased positive regulation of cysteine-type endopeptidase activity involved in execution phase of apoptosis], in Hippocampus, Neurons (PMID 35993674)
- IL1RN protein inhibits the reaction [[4,4',4''-(4-propyl-((1)H)-pyrazole-1,3,5-triyl) tris-phenol results in increased abundance of sodium arsenite] which results in increased positive regulation of cysteine-type endopeptidase activity involved in execution phase of apoptosis], in Hippocampus, Neurons (PMID 35993674)
- [sodium arsenite results in increased abundance of Arsenic] which results in increased positive regulation of cysteine-type endopeptidase activity involved in execution phase of apoptosis, in Hippocampus, Neurons (PMID 35993674)
- [sodium arsenite co-treated with Cadmium Chloride co-treated with lead acetate] results in increased positive regulation of cytokine production involved in inflammatory response, in Astrocytes, Cell Line, Tumor (PMID 26396915)
- eleostearic acid inhibits the reaction [sodium arsenite affects positive regulation of DNA catabolic process], in Leukocytes (PMID 20851731)
- punicic acid inhibits the reaction [sodium arsenite affects positive regulation of DNA catabolic process], in Leukocytes (PMID 20851731)
- sodium arsenite affects positive regulation of DNA catabolic process, in Leukocytes (PMID 20851731)
- candesartan cilexetil inhibits the reaction [sodium arsenite results in increased positive regulation of ERK1 and ERK2 cascade], in Aorta, Thoracic (PMID 27889505)
- [sodium arsenite co-treated with lead acetate co-treated with Cadmium Chloride] results in increased positive regulation of ERK1 and ERK2 cascade, in Brain, Astrocytes (PMID 24481447)
- [[sodium arsenite co-treated with lead acetate co-treated with Cadmium Chloride] results in increased positive regulation of ERK1 and ERK2 cascade] which results in increased phosphorylation of CDK5 protein, in Brain, Astrocytes (PMID 24481447)
- sodium arsenite results in increased positive regulation of ERK1 and ERK2 cascade, in Cerebellar Cortex, Neurons, Cells, Cultured (PMID 24357338)
- sodium arsenite results in increased positive regulation of ERK1 and ERK2 cascade, in Aorta, Thoracic (PMID 27889505)
- [Acetylcysteine co-treated with Atorvastatin] inhibits the reaction [sodium arsenite results in increased positive regulation of erythrocyte clearance], in Erythrocytes (PMID 20946910)
- Acetylcysteine inhibits the reaction [sodium arsenite results in increased positive regulation of erythrocyte clearance], in Erythrocytes (PMID 20946910)
- Atorvastatin inhibits the reaction [sodium arsenite results in increased positive regulation of erythrocyte clearance], in Erythrocytes (PMID 20946910)
- sodium arsenite results in increased positive regulation of erythrocyte clearance, in Erythrocytes (PMID 20946910)
- [Acetylcysteine co-treated with Atorvastatin] inhibits the reaction [sodium arsenite results in increased positive regulation of Fas signaling pathway], in Erythrocytes (PMID 20946910)
- sodium arsenite results in increased positive regulation of Fas signaling pathway, in Erythrocytes (PMID 20946910)
- sodium arsenite results in increased positive regulation of ferroptosis, in Pancreas (PMID 39667319)
- sodium arsenite inhibits the reaction [Acetaminophen inhibits the reaction [Lipopolysaccharides affects positive regulation of fever generation]] (PMID 24448467)
- sodium arsenite inhibits the reaction [Ketoprofen inhibits the reaction [Lipopolysaccharides affects positive regulation of fever generation]] (PMID 22236721)
- sodium arsenite results in increased positive regulation of fibroblast proliferation, in Heart, Myocardium (PMID 37120063)
- sodium arsenite results in decreased positive regulation of flagellated sperm motility, in Epididymis (PMID 29214690)
- Thioctic Acid inhibits the reaction [sodium arsenite results in decreased positive regulation of flagellated sperm motility], in Epididymis (PMID 29214690)
- sodium arsenite results in increased positive regulation of G1/S transition of mitotic cell cycle, in Skin, Epidermis, Keratinocytes (PMID 37449383)
- eleostearic acid inhibits the reaction [sodium arsenite results in decreased positive regulation of glutathione peroxidase activity], in Kidney (PMID 23422533)
- Melatonin inhibits the reaction [sodium arsenite results in decreased positive regulation of glutathione peroxidase activity], in Testis (PMID 24318767)
- punicic acid inhibits the reaction [sodium arsenite results in decreased positive regulation of glutathione peroxidase activity], in Kidney (PMID 23422533)
- sodium arsenite affects positive regulation of glutathione peroxidase activity, in Liver (PMID 10996542)
- sodium arsenite results in decreased positive regulation of glutathione peroxidase activity, in Corpus Striatum (PMID 25179238)
- sodium arsenite results in decreased positive regulation of glutathione peroxidase activity, in Kidney (PMID 23422533)
- sodium arsenite results in decreased positive regulation of glutathione peroxidase activity, in Frontal Lobe (PMID 24517892)
- sodium arsenite results in decreased positive regulation of glutathione peroxidase activity, in Hippocampus (PMID 24517892)
- sodium arsenite results in decreased positive regulation of glutathione peroxidase activity, in Testis (PMID 24318767)
- sodium arsenite results in increased positive regulation of glutathione peroxidase activity, in Blood (PMID 24970117)
- sodium arsenite results in increased positive regulation of glutathione peroxidase activity, in Tissues (PMID 24970117)
- sodium arsenite results in increased positive regulation of glutathione peroxidase activity, in Heart (PMID 28366046)
- sodium arsenite results in increased positive regulation of hepatic stellate cell activation, in Liver, Hepatic Stellate Cells, Cell Line, Transformed (PMID 38714084)
- TGFB1 promotes the reaction [sodium arsenite results in increased positive regulation of hepatic stellate cell activation], in Liver, Hepatic Stellate Cells, Cell Line, Transformed (PMID 38714084)
- 4,4',4''-(4-propyl-((1)H)-pyrazole-1,3,5-triyl) tris-phenol inhibits the reaction [[sodium arsenite results in increased abundance of Arsenic] which results in increased positive regulation of hippocampal neuron apoptotic process], in Hippocampus, Neurons (PMID 35993674)
- IL1RN protein inhibits the reaction [[sodium arsenite results in increased abundance of Arsenic] which results in increased positive regulation of hippocampal neuron apoptotic process], in Hippocampus, Neurons (PMID 35993674)
- Lithium Chloride inhibits the reaction [[sodium arsenite results in increased abundance of Arsenic] which results in increased positive regulation of hippocampal neuron apoptotic process], in Hippocampus, Neurons (PMID 35993674)
- [sodium arsenite results in increased abundance of Arsenic] which results in increased positive regulation of hippocampal neuron apoptotic process, in Hippocampus, Neurons (PMID 35993674)
- sodium arsenite results in increased positive regulation of histone H3-K14 acetylation, in Testis (PMID 39354181)
- Sodium Selenite inhibits the reaction [sodium arsenite results in increased positive regulation of histone H3-K14 acetylation], in Testis (PMID 39354181)
- sodium arsenite results in increased positive regulation of histone H3-K9 acetylation, in Brain, Hippocampus (PMID 38578163)
- sodium arsenite results in increased positive regulation of histone methylation, in Testis (PMID 37757915)
- sodium arsenite results in increased positive regulation of hydrogen peroxide biosynthetic process, in Heart (PMID 28366046)
- sodium arsenite results in increased positive regulation of hydrogen peroxide biosynthetic process, in Kidney (PMID 28366046)
- Calcitriol inhibits the reaction [sodium arsenite results in increased positive regulation of inflammatory response], in Thyroid Gland (PMID 39771102)
- ethyl 6-(N-(2-chloro-4-fluorophenyl)sulfamoyl)cyclohex-1-ene-1-carboxylate inhibits the reaction [sodium arsenite results in increased positive regulation of inflammatory response], in Thyroid Gland (PMID 39771102)
- sodium arsenite results in increased positive regulation of inflammatory response, in Liver (PMID 37368603, 37740811, 38897041)
- sodium arsenite results in increased positive regulation of inflammatory response, in Thyroid Gland (PMID 39771102)
- zingerone inhibits the reaction [sodium arsenite results in increased positive regulation of inflammatory response], in Liver (PMID 38897041)
- sodium arsenite affects positive regulation of interleukin-10 production, in Plasma (PMID 10216529)
- sodium arsenite affects positive regulation of interleukin-1 beta production, in Brain (PMID 24448467)
- sodium arsenite affects positive regulation of interleukin-1 beta production, in Muscles (PMID 22236721)
- [Curcumin co-treated with Polylactic Acid-Polyglycolic Acid Copolymer] inhibits the reaction [sodium arsenite inhibits the reaction [keyhole-limpet hemocyanin results in increased positive regulation of isotype switching to IgG isotypes]], in Serum (PMID 23747587)
- Curcumin inhibits the reaction [sodium arsenite inhibits the reaction [keyhole-limpet hemocyanin results in increased positive regulation of isotype switching to IgG isotypes]], in Serum (PMID 23747587)
- sodium arsenite inhibits the reaction [keyhole-limpet hemocyanin results in increased positive regulation of isotype switching to IgG isotypes], in Serum (PMID 23747587)
- [sodium arsenite co-treated with lead acetate co-treated with Cadmium Chloride] results in increased positive regulation of JNK cascade, in Brain, Astrocytes (PMID 24481447)
- [[sodium arsenite co-treated with lead acetate co-treated with Cadmium Chloride] results in increased positive regulation of JNK cascade] which results in increased phosphorylation of CDK5 protein, in Brain, Astrocytes (PMID 24481447)
- sodium arsenite results in increased positive regulation of JUN kinase activity, in Liver, Hepatocytes (PMID 16797887)
- sodium arsenite results in increased positive regulation of leukocyte migration, in Liver (PMID 39083929)
- sodium arsenite results in increased positive regulation of lipid catabolic process, in Heart, Myocardium (PMID 37120063)
- sodium arsenite results in increased positive regulation of lipid catabolic process, in Liver (PMID 38423337, 38897041)
- zingerone inhibits the reaction [sodium arsenite results in increased positive regulation of lipid catabolic process], in Liver (PMID 38897041)
- sodium arsenite results in increased positive regulation of lipid storage, in Liver (PMID 37740811)
- sodium arsenite results in increased positive regulation of lymphocyte chemotaxis, in Lung, Capillaries (PMID 34673086)
- sodium arsenite results in increased positive regulation of macrophage chemotaxis, in Pulmonary Alveoli (PMID 34673086)
- Melatonin inhibits the reaction [sodium arsenite results in decreased positive regulation of male germ cell proliferation], in Testis, Germ Cells (PMID 24318767)
- sodium arsenite results in decreased positive regulation of male germ cell proliferation, in Testis, Germ Cells (PMID 24318767)
- sodium arsenite inhibits the reaction [dinitrophenyl-bovine serum albumin results in increased positive regulation of mast cell degranulation], in Basophils, Cell Line, Tumor (PMID 20842677)
